N-6-(7-nitro-2,1,3-benzoxadiazol-4-yl)aminohexanoysphingomyelin
Homo sapiens, Comparative Toxicogenomics Database, MeSH C104907

Effects on cell and tissue processes:
- ABCB1 protein inhibits the reaction [N-6-(7-nitro-2,1,3-benzoxadiazol-4-yl)aminohexanoysphingomyelin results in increased apoptotic process], in Blood Cells (PMID 10779437)
- N-6-(7-nitro-2,1,3-benzoxadiazol-4-yl)aminohexanoysphingomyelin results in increased apoptotic process, in Blood Cells (PMID 10779437)
